Pathway figure: Functional Role of Lactoferrin in Intestine Mucosal Immune System and Inflammatory Bowel Disease
Paper: The Functional Role of Lactoferrin in Intestine Mucosal Immune System and Inflammatory Bowel Disease. Ning Liu, et al. Front Nutr. 2021;8:759507. PMC8655231, F2
Text mining of the figure suggests these Homo sapiens genes: CTNNB1, ABCD4, CYLD, MYD88, IRAK1, TAB2, TAB3
Text mining of the figure suggests these Mus musculus genes: Ctnnb1, Abcd4, Cyld, Myd88, Irak1, Tab2, Tab3

Caption: The functional role of LF on intestine mucosal immune system in the context of IBD. Without LF (Left), the intestine mucosal immune system follows the path of autoimmune regulation. The presence of LF (Right) promotes TJ between epithelial cells, enhances the expression of β-catenin, and activates the Wnt signaling pathway. LF downregulates the protein abundance of MLCK, reduces the level of ROS and MDA, enhances GSH-Px activity, and upregulates the expression level of Nrf2 in epithelial cells. LF enhances the expression level of TLRs and activates the NF-κB pathway. LF also reduces the secretion and the gene expression of IL-1β, enhances the function of immune cells, promotes the production of cytokines, and promotes the recruitment of immune cells. GSH-Px, glutathione peroxidase; IL-1β, interleukin-1β; LF, lactoferrin; NF-κB, nuclear factor kappa-B; Nrf2, nuclear factor erythroid 2-related factor 2; MDA, malondialdehyde; MLCK, myosin light chain kinase; ROS, reactive oxygen species; TJ, tight junction; TLRs, toll-like receptors.
